One subsystem of Curated model of A. baumannii ATCC 19606 (BioModels MODEL2406250008), a genome-scale metabolic model of Acinetobacter baumannii ATCC 19606 = CIP 70.34 = JCM 6841: 6 reactions and 1 gene.

1. 5,6,7,8-Tetrahydrofolate:NAD+ oxidoreductase, EC 1.5.1.3
   Folate + 2 NADH + 2 H+ → Tetrahydrofolate + 2 NAD+  (cytoplasm)
   Genes: PROKKA_00670

2. 5,6,7,8-Tetrahydrofolate:NADP+ oxidoreductase, EC 1.5.1.3
   Folate + 2 NADPH + 2 H+ → Tetrahydrofolate + 2 NADP+  (cytoplasm)
   Genes: PROKKA_00670

3. dihydrofolate:NAD+ oxidoreductase, EC 1.5.1.3
   Folate + NADH + H+ → Dihydrofolate + NAD+  (cytoplasm)
   Genes: PROKKA_00670

4. 5,6,7,8-Tetrahydrofolate:NAD+ oxidoreductase, EC 1.5.1.3
   Dihydrofolate + NADH + H+ → NAD+ + Tetrahydrofolate  (cytoplasm)
   Genes: PROKKA_00670

5. 5,6,7,8-Tetrahydrofolate:NADP+ oxidoreductase, EC 1.5.1.3
   Dihydrofolate + NADPH + H+ → NADP+ + Tetrahydrofolate  (cytoplasm)
   Genes: PROKKA_00670

6. dihydrofolate:NADP+ oxidoreductase, EC 1.5.1.3
   Folate + NADPH + H+ → Dihydrofolate + NADP+  (cytoplasm)
   Genes: PROKKA_00670

Subsystem: One carbon pool by folate; rn00790 Folate biosynthesis; rn01100 Metabolic pathways